EC 1.18.1.2: ferredoxin-NADP+ reductase (BRENDA) (part 11 of 18)
Reaction: 2 reduced ferredoxin + NADP+ + H+ = 2 oxidized ferredoxin + NADPH

kcat/KM (continued):
- 8500 mM-1 s-1 for NADPH (using K3Fe(CN)6 as electron acceptor); Plasmodium falciparum [Balconi 2009]
- 8526 mM-1 s-1 for NADPH (pH 7.0, 25°C, recombinant mutant Y50S); Bacillus subtilis [Seo 2015b]
- 860 mM-1 s-1 for NADH (for FprB in a flavin free assay, using K3Fe(CN)6 as electron acceptor); Pseudomonas putida [Yeom 2009b]
- 90 mM-1 s-1 for NADH (for FprA in a cytochrome c assay, using Pseudomonas putida [2Fe-2S]-ferredoxin FdA as electron acceptor); Pseudomonas putida [Yeom 2009b]
- 90 mM-1 s-1 for NADH (for FprA in a flavin free assay, using 2,6-dichlorophenolindophenol as electron acceptor); Pseudomonas putida [Yeom 2009b]
- 90 mM-1 s-1 for NADPH (for FprB in a flavin free assay, using Fe(III)-EDTA as electron acceptor); Pseudomonas putida [Yeom 2009a]
- 930 mM-1 s-1 for NADH (for FprA with FAD as cofactor, using Fe(III)-citrate as electron acceptor); Pseudomonas putida [Yeom 2009a]
- 930 mM-1 s-1 for NADPH (for FprB with FAD as cofactor, using Fe(III)-citrate as electron acceptor); Pseudomonas putida [Yeom 2009a]
- 9400 mM-1 s-1 for NADPH (mutant T155G/A160T/L263P/Y303S, called PP3CT); Anabaena sp. [Peregrina 2009]
- 972 mM-1 s-1 for Fe(III)-EDTA (in the presence of 0.15 mM Fe(III)-EDTA, in the presence of 0.15 mM FAD, in 50 mM sodium phosphate (pH 7.0), at 25°C); Escherichia coli [Takeda 2010]
- 9953 mM-1 s-1 for NADPH (pH 7.0, 25°C, recombinant mutant Y50G); Bacillus subtilis [Seo 2015b]

Specific activity:
- 0.31 µmol/min/mg (substrate Fe(III)-EDTA, pH 7.0, 25°C); Synechocystis sp. [Sato 2011]
- 0.39 µmol/min/mg (substrate ferricytochrome c, pH 7.0, 25°C); Synechocystis sp. [Sato 2011]
- 0.73 µmol/min/mg (NADPH/2,6-dichlorphenol indophenol diaphorase activity); Phaseolus vulgaris [Hirasawa 1990]
- 1.05 µmol/min/mg (electron donor NADH, cofactor FAD); Pseudomonas putida [Yeom 2009a]
- 10 µmol/min/mg; Pisum sativum [Dutton 1979]
- 11 µmol/min/mg (purified 45 kDa enzyme form, substrate 2,6-dichlorophenolindophenol, 22°C); Synechococcus elongatus [Nakajima 2002]
- 110 µmol/min/mg (ferredoxin-dependent activity at pH 6.5); Cyanidium caldarium [Morsy 2008]
- 11110 µmol/min/mg (after 501.79fold purification); Triticum aestivum [Grzyb 2008]
- 120 µmol/min/mg; Anabaena sp. [Serrano 1982]
- 128 µmol/min/mg (NADPH/cytochrome c activity); Phaseolus vulgaris [Hirasawa 1990]
- 136.7 µmol/min/mg; Spinacia oleracea [Gozzer 1977]
- 140 µmol/min/mg (ferredoxin-dependent activity at pH 7); Cyanidium caldarium [Morsy 2008]
- 16.3 µmol/min/mg (reduction of cytochrome c); Sus scrofa [Gnanaiah 1986]
- 160.8 µmol/min/mg (fusion protein with GST, ferricyanide reduction); Pisum sativum [Serra 1993]
- 17 µmol/min/mg (after 1fold purification, at pH 7.5 and 80°C); Pyrococcus furiosus [Nguyen 2017]
- 1806 µmol/min/mg (pH 6.0, 45°C); Alcanivorax borkumensis [Teimoori 2012]
- 2.58 µmol/min/mg (electron donor NADPH, cofactor FAD); Pseudomonas putida [Yeom 2009a]
- 21.2 µmol/min/mg (Vmax value is 28 micromol/min/mg when NADPH is used as the electron donor, Vmax value is 22 micromol/min/mg when reduced ferredoxin Fd1 is used as the electron donor and NADP+ as electron acceptor); Hydrogenobacter thermophilus [Ikeda 2009]
- 22.27 µmol/min/mg; Spinacia oleracea [Apley 1985]
- 25 µmol/min/mg (ferredoxin-dependent activity at pH 9.5); Cyanidium caldarium [Morsy 2008]
- 260 µmol/min/mg (quinone-dependent activity at pH 10); Arthrospira platensis [Morsy 2008]
- 275 µmol/min/mg (after 15fold purification, at pH 7.5 and 80°C); Pyrococcus furiosus [Nguyen 2017]
- 28 µmol/min/mg (fraction 4); Anabaena cylindrica [Rowell 1981]
- 280 µmol/min/mg (quinone-dependent activity at pH 9.7); Arthrospira platensis [Morsy 2008]
- 30 µmol/min/mg (ferredoxin-dependent activity at pH 10); Arthrospira platensis [Morsy 2008]
- 325 µmol/min/mg (quinone-dependent activity at pH 10); Cyanidium caldarium [Morsy 2008]
- 33.8 µmol/min/mg (purified enzyme); Bacillus subtilis [Seo 2004]
- 35.27 µmol/min/mg (substrate 2,6-dichlorophenolindophenol, pH 7.0, 25°C); Synechocystis sp. [Sato 2011]
- 35.28 µmol/min/mg (substrate ferricyanide, pH 7.0, 25°C); Synechocystis sp. [Sato 2011]
- 39.4 µmol/min/mg (fraction 2); Anabaena cylindrica [Rowell 1981]
- 400 µmol/min/mg (quinone-dependent activity at pH 9.7); Cyanidium caldarium [Morsy 2008]
- 478.6 µmol/min/mg (crude extract); Triticum aestivum [Grzyb 2008]
- 5.47 µmol/min/mg (electron donor NADH, cofactor FMN); Pseudomonas putida [Yeom 2009a]
- 5.73 µmol/min/mg (electron donor NADPH, cofactor FMN); Pseudomonas putida [Yeom 2009a]
- 5.92 µmol/min/mg (substrate FMN, pH 7.0, 25°C); Synechocystis sp. [Sato 2011]
- 53.9 µmol/min/mg (fraction 3); Anabaena cylindrica [Rowell 1981]
- 563 µmol/min/mg; Spinacia oleracea [Suss 1979]
- 6 µmol/min/mg (substrate FAD, pH 7.0, 25°C); Synechocystis sp. [Sato 2011]
- 60 µmol/min/mg (quinone-dependent activity at pH 7.5); Arthrospira platensis, Cyanidium caldarium [Morsy 2008]
- 70 µmol/min/mg (ferredoxin-dependent activity at pH 6.5); Arthrospira platensis [Morsy 2008]
- 76 µmol/min/mg (diaphorase activity of the 32 kDa enzyme); Spinacia oleracea [Aliverti 1990]
- 77 µmol/min/mg; Cyanidium caldarium [Morsy 2008]
- 79 µmol/min/mg (diaphorase activity of the 35 kDa enzyme); Spinacia oleracea [Aliverti 1990]
- 85 µmol/min/mg; Arthrospira platensis [Morsy 2008]
- 9.25 µmol/min/mg; Rattus norvegicus [Pedersen 1978]
- 9.255 µmol/min/mg (cytochrome c reduction); Rattus norvegicus [Pedersen 1978]
- 9.4 µmol/min/mg (fraction 1); Anabaena cylindrica [Rowell 1981]
- 95 µmol/min/mg (ferredoxin-dependent activity at pH 7); Arthrospira platensis [Morsy 2008]

Function:
- FNR interacts with Tic62, a member of the Tic complex, i.e. translocon at the inner envelope of chloroplasts, involved in redox-regulation of protein import into chloroplasts. Tic62 represents a major FNR interaction protein partner at the thylakoids, and binding to Tic62 clearly increases the stability of FNR. The specific interaction with FNR is mediated by a conserved sequence motif rich in proline and serine residues, located in the C terminus of Tic62; Pisum sativum [Alte 2010]
- all-atom molecular dynamics simulations indicate that the architecture of the FAD folded conformation in enzyme BoFPR might be key in catalysis, pointing to its adenine as an element to orient the reactive atoms in conformations competent for hydride transfer. Enzyme structure comparisons with other FPR enzymes, three-dimensional structure analysis and modeling, detailed overview; Brucella ovis [Perez-Amigot 2019]
- chloroplast proteins Tic62 and TROL anchor the enzyme to the thylokoid membrane. Tic62-FNR complexes are not directly involved in photosynthetic reactions, but Tic62 protects FNR from inactivation during the dark periods. TROL-FNR complexes have an impact on the photosynthetic performance of the plants; Triticum aestivum, Zea mays [Mulo 2010]
- chloroplast proteins Tic62 and TROL anchor the enzyme to the thylokoid membrane. Tic62-FNR complexes are not directly involved in photosynthetic reactions, but Tic62 protects FNR from inactivation during the dark periods. TROL-FNR complexes have an impact on the photosynthetic performance of the plants. Inactivation of one chloroplast FNR isoform does not result in upregulation of the expression of the other isozyme, neither at the level of transcription nor translation, but results in general downregulation of the photosynthetic machinery; Arabidopsis thaliana [Mulo 2010]
- introduction of specific disulfide bonds between ferredoxin and Fd-NADP+ reductase by engineering cysteines into the two proteins results in 13 different Fd-FNR cross-linked complexes displaying a broad range of activity to catalyze the NADPH-dependent cytochrome c reduction; Zea mays [Kimata-Ariga 2010]
- the correct distribution of FNR between stroma and thylakoids is used to efficiently regulate ferredoxin-dependent electron partitioning in the chloroplast; Spinacia oleracea, Zea mays [Benz 2010]
- the correct distribution of FNR between stroma and thylakoids is used to efficiently regulate ferredoxin-dependent electron partitioning in the chloroplast. In Arabidopsis mutants completely devoid of FNR1 or FNR2 all high molecular weight FNR complexes are absent; Arabidopsis thaliana [Benz 2010]
- the correct distribution of FNR between stroma and thylakoids is used to efficiently regulate ferredoxin-dependent electron partitioning in the chloroplast. Nicotiana tabacum mutants with inactivated ndh genes show no reduction in the accumulation of FNR at the thylakoid membrane; Nicotiana tabacum [Benz 2010]
- titration behaviour of Glu312, overview; Zea mays [Dumit 2010]
- while in the wild-type, vibrational enhanced modulation of the active site contributes to the tunnel probability of hydride transfer, complexes of some of the active site mutants with the coenzyme hardly allow the relative movement of isoalloxazine and nicotinamide rings along the hydride transfer reaction. The architecture of the wild-type FNR active site precisely contributes to reduce the stacking probability between the isoalloxazine and nicotinamide rings in the catalytically competent complex, modulating the angle and distance between the N5 of the FAD isoalloxazine and the C4 of the coenzyme nicotinamide to values that ensure efficient hydride transfer processes; Anabaena sp. [Peregrina 2010]
- drug target (the cytotoxicity of heteroaromatic N-oxides in murine hepatoma MH22a and human colon carcinoma HCT-116 cells increases with the geometric average of their reactivity towards NADPH:cytochrome P-450 reductase and Plasmodium falciparum ferredoxin:NADP+ oxidoreductase, and with their reactivity towards rat NQO1); Plasmodium falciparum [Nemeikaite-Ceniene 2020]
- evolution (Brucella ovis encodes a bacterial subclass 1 ferredoxin-NADP(H) reductase (BoFPR), but BoFPR has the typical spectroscopic features of a member of the plant FNR family); Brucella ovis [Perez-Amigot 2019]
- evolution (NfnA architecturally belongs to the Fnr family, while NfnB is a member of a disulfide oxidoreductase superfamily); Thermotoga maritima [Demmer 2015]
- evolution (the enzyme is a member of the flavoprotein superfamily); Bacillus subtilis [Seo 2015b]
- metabolism (FNR catalyzes the last step of the linear electron transfer chain in chloroplasts. But FNR also functions in the crossing of various electron transfer pathways); Triticum aestivum, Arabidopsis thaliana, Zea mays [Mulo 2010]
- metabolism (FNR mediates the final step of photosynthetic electron flow by transferring electrons from ferredoxin to NADP+); Arabidopsis thaliana [Lintala 2009]
- metabolism (function in ferric iron metabolism); Pseudomonas putida [Yeom 2009a]
- metabolism (the enzyme also drives the Fenton reaction); Escherichia coli [Takeda 2010]
- metabolism (the enzyme has a function in utilizing any excess reducing power of NADPH); Brassica napus [Tewari 2014]
- metabolism (the petH gene encoding ferredoxin:NADP+ oxidoreductase has two translation products depending on growth conditions and leading to two isoforms. Under standard conditions where FNRL accumulates, two transcriptional start points are found at -52 and -34 relative to the first translation start site. Under nitrogen-starvation conditions where FNRS accumulates a transcriptional start point is mapped at -126 relative to the first translation start site. Therefore, the transcript responsible for FNRS translation is longer than that producing FNRL); Synechocystis sp. [Omairi-Nasser 2011]
- physiological function (Escherichia coli cells deficient in the soxRS-induced ferredoxin (flavodoxin)-NADP(H) reductase FPR, display abnormal sensitivity to methyl viologen. Neither bacteriostatic effects nor inactivation of oxidant-sensitive hydrolyases can be detected in mutant cells exposed to methyl viologen. FPR inactivation does not affect the methyl viologen-driven soxRS response, FPR overexpression leads to enhanced stimulation of the regulon, with concomitant oxidation of the NADPH pool. Accumulation of a site-directed FPR mutant that uses NAD(H) instead of NADP(H) has no effect on soxRS induction and fails to protect FPR deficient cells from methyl viologen toxicity); Escherichia coli [Krapp 2002]
- physiological function (FNR associated with the cytochrome b6f complex can participate in the cyclic electron transport as photosystem I-plastoquinone or NADPH-plastoquinone oxidoreductase); Spinacia oleracea [Szymanska 2010]
- physiological function (FNR catalyses the ferredoxin-dependent reduction of NADP+ to NADPH in linear photosynthetic electron transport. The enzyme also transfers electrons from reduced ferredoxin or NADPH to the cytochrome b6f complex in cyclic electron transport); Triticum aestivum, Spinacia oleracea [Grzyb 2011]
- physiological function (FNR catalyzes the final step of the linear photosynthetic electron flow by mediating the electron transfer from reduced ferredoxin to NADP+ with formation of NADPH for CO2 assimilation or other biosynthetic pathways. This process is a rate-limiting step of photosynthesis under both limiting and saturating light conditions. FNR is also involved in the cyclic electron flow around photosystem I, cyclic PSI, by its photoproduct NADPH recycling to plastoquinone or the cytochrome b6f complex. Analysis of contribution of FNR and NDH-1 to cyclic PSI under low CO2 conditions, overview); Synechocystis sp. [Liu 2010]
- physiological function (Phe256, which is important for binding to ferredoxin, and Lys259 are the crucial residues for electron transfer with ferredoxin); Pseudomonas putida [Yeom 2012]
- physiological function (enzyme associated with the cytochrome b6f complex can participate in the cyclic electron transport in the chloroplast as photosystem I-plastoquinone or NADPH-plastoquinone oxidoreductase. Ferredoxin is not directly required for plastoquinone reduction but is rather necessary for the reduction of ferredoxin reductase under light conditions during operation of the cyclic electron transport); Spinacia oleracea [Szymanska 2010]
- physiological function (enzyme is able to substitute for the ferredoxin-NADP+-reductase in Escherichia coli in its antioxidant role. It is involved in the oxidative stress response of Xanthomonas axonopodis pv. citri and performs its biological function most likely through the interaction with ferredoxin XAC1762); Xanthomonas axonopodis [Tondo 2011]
- physiological function (ferredoxin and Fd-NADP+ reductase are redox partners responsible for the conversion between NADP+ and NADPH in the plastids of photosynthetic organisms); Zea mays [Kimata-Ariga 2010]
- physiological function (ferredoxin-ferredoxin reductase binding is accompanied by endothermic reactions and driven by the entropy gain. Increases in the conformational entropy of the ferredoxin-ferredoxin reductase complex contribute largely to stabilizing the complex. Ferredoxin binding leads to both structural stiffening and softening of ferredoxin reductase. Enhanced ferredoxin reductase backbone fluctuations suggest favorable contributions to the net conformational entropy. Relatively large-scale motions of the C-terminus, a gatekeeper for interactions of NADP(H), are quenched in the closed form, thereby facilitating exit of NADP(H)); Zea mays [Lee 2011]
- physiological function (ferredoxin:NADP+-oxidoreductase-mediated NADPH production limits the efficient hydrogen production by [FeFe]-hydrogenase HydA in both purified photosystem I and isolated thylakoids. Ferredoxin:NADP+-oxidoreductase is physically bound to the photosynthetic membrane in both plant and algal thylakoids. Exogenous ferredoxin:NADP+-oxidoreductase is able to form a tight-binding complex with photosystem I. Replacing the hydrogenase with a ferredoxin-hydrogenase fusion switches the bias of electron transfer from the enzyme to the hydrogenase and results in an increased rate of hydrogen photoproduction); Chlamydomonas reinhardtii [Yacoby 2011]
- physiological function (in chloroplasts and cyanobacteria, FNR provides the NADPH necessary for photosynthetic CO2 assimilation); Zea mays [Dumit 2010]
- physiological function (in the photosystem I, an oxidized ferredoxin molecule, Fdox, first receives an electron driven by light energy to form a reduced ferredoxin, Fdred. The FAD-containing FNR then catalyzes the transfer of the electron to NADP+, which recycles Fdred back to Fdox. On the other hand, FNR mainly catalyzes the conversion from Fdox to Fdred in reactions other than photosynthesis); Cryptosporidium parvum [Lei 2010]
- physiological function (in the plastids of higher plants, ferredoxin-NADP+ oxidoreductase (FNR) mediates electron transfer between ferredoxin (Fd) and NADP+. In Arabidopsis, two leaf-type ferredoxin-NADP+ oxidoreductase (LFNR) isoforms function in photosynthetic electron flow in reduction of NADP+, while two root-type FNR (RFNR) isoforms catalyse reduction of ferredoxin in non-photosynthetic plastids. The function of RFNRs might lie in their spatial and temporal distribution in different plant tissues and cell types. Although the function of the RFNR isozymes 1 and 2 is partly redundant, the RFNR proteins are essential for plant development and survival. The strict regulation of RFNR gene expression and differential accumulation of the RFNR isoforms within the root suggests that RFNR1 and RFNR2 may have distinct physiological roles in the root metabolism); Arabidopsis thaliana [Grabsztunowicz 2021]
- physiological function (the enzyme has a major role in reduction of toxic nitrite in roots); Arabidopsis thaliana [Hachiya 2016]
- physiological function (the enzyme is important for growth in the presence of sulfur); Pyrococcus furiosus [Nguyen 2017]
- physiological function (the enzyme is required for the growth of Pseudomonas aeruginosa); Pseudomonas aeruginosa [Boonma 2017]
- physiological function (the enzyme plays a central role in chloroplast redox metabolism. Thylakoid-bound enzyme activity decreases while excess soluble enzyme increases superoxide radical production in the light); Arabidopsis thaliana [Kozuleva 2016]
- physiological function (the ferredoxin:ferredoxin-NADP+ oxidoreductase couple is an important mediator for these processes because it provides the transition from exclusively membrane-bound light reactions to the mostly stromal metabolic pathways); Spinacia oleracea, Zea mays, Nicotiana tabacum, Arabidopsis thaliana [Benz 2010]
- physiological function (the photosynthetic FNRs may be crucial to the regulation of reductant partition between carbon fixation and other metabolic pathways. The alternative N-terminal pFNRI and pFNRII protein isoforms have statistically significant differences in response to the physiological parameters of chloroplast maturity, nitrogen regime, and oxidative stress, overview); Triticum aestivum [Moolna 2010]
- physiological function FNR mediates the redox reaction between NADP+/NADPH and ferredoxin, providing redox equivalents in cell-material synthesis; Bacillus subtilis [Komori 2010a]
- physiological function insertion mutants lacking a functional enzyme do not require methionine and grow well anaerobically, but they show increased sensitivity to paraquat; Escherichia coli [Bianchi 1995]

References:
[Aliverti 1990] Aliverti, A.; Jansen, T.; Zanetti, G.; Ronchi, S.; Herrmann, R.G.; Curti, B. Expression in Escherichia coli of ferredoxin:NADP+ reductase from spinach. Bacterial synthesis of the holoflavoprotein and of an active enzyme form lacking the first 28 amino acid residues of the sequence (1990), Eur. J. Biochem., 191, 551-555.
[Rowell 1981] Rowell, P.; Diez, J.; Apte, S.K.; Stewart, W.D.P. Molecular heterogeneity of ferredoxin:NADP+ oxidoreductase from the cyanobacterium Anabaena cylindrica (1981), Biochim. Biophys. Acta, 657, 507-516.
[Dutton 1979] Dutton, J.E.; Rogers, L.J. Multiple isoenzymes of ferredoxin-nicotinamide-adenine dinucleotide phosphate (oxidized) reductase from Pisum sativum (1979), Biochem. Soc. Trans., 7, 1262-1264.
[Gozzer 1977] Gozzer, C.; Zanetti, G.; Galliano, M.; Sacchi, G.A.; Minchiotti, L.; Curti, B. Molecular heterogeneity of ferredoxin-NADP+ reductase from spinach leaves (1977), Biochim. Biophys. Acta, 485, 278-290.
[Hirasawa 1990] Hirasawa, M.; Chang, K.T.; Knaff, D.B. Characterization of a ferredoxin:NADP+ oxidoreductase from a nonphotosynthetic plant tissue (1990), Arch. Biochem. Biophys., 276, 251-258.
[Gnanaiah 1986] Gnanaiah, W.; Omdahl, J.L. Isolation and characterization of pig kidney mitochondrial ferredoxin:NADP+ oxidoreductase (1986), J. Biol. Chem., 261, 12649-12654.
[Apley 1985] Apley, E.C.; Wagner, R.; Engelbrecht, S. Rapid procedure for the preparation of ferredoxin-NADP+ oxidoreductase in molecularly pure form at 36 kDa (1985), Anal. Biochem., 150, 145-154.
[Serrano 1982] Serrano, A.; Rivas, J. Purification of ferredoxin-NADP+ oxidoreductase from cyanobacteria by affinity chromatography on 2,5-ADP-sepharose 4B (1982), Anal. Biochem., 126, 109-115.
[Suss 1979] Suss, K.H. Isolation and partial characterization of membrane-bound ferredoxin-NADP+-reductase from chloroplasts (1979), FEBS Lett., 101, 305-310.
[Pedersen 1978] Pedersen, J.I.; Godager, H.K. Purification of NADPH-ferredoxin reductase from rat liver mitochondria (1978), Biochim. Biophys. Acta, 525, 28-36.
[Serra 1993] Serra, E.C.; Carillo, N.; Krapp, A.R.; Ceccarelli, E.A. One step purification of plant ferredoxin-NADP+ oxidoreductase expressed in Escherichia coli as fusion with glutathione S-transferase (1993), Protein Expr. Purif., 4, 539-546.
[Seo 2004] Seo, D.; Kamino, K.; Inoue, K.; Sakurai, H. Purification and characterization of ferredoxin-NADP+ reductase encoded by Bacillus subtilis yumC (2004), Arch. Microbiol., 182, 80-89.
[Nakajima 2002] Nakajima, M.; Sakamoto, T.; Wada, K. The complete purification and characterization of three forms of ferredoxin-NADP+ oxidoreductase from a thermophilic cyanobacterium Synechococcus elongatus (2002), Plant Cell Physiol., 43, 484-493.
[Grzyb 2008] Grzyb, J.; Malec, P.; Rumak, I.; Garstka, M.; Strzalka, K. Two isoforms of ferredoxin:NADP(+) oxidoreductase from wheat leaves: purification and initial biochemical characterization (2008), Photosynth. Res., 96, 99-112.
[Peregrina 2009] Peregrina, J.R.; Herguedas, B.; Hermoso, J.A.; Martinez-Julvez, M.; Medina, M. Protein motifs involved in coenzyme interaction and enzymatic efficiency in anabaena ferredoxin-NADP+ reductase (2009), Biochemistry, 48, 3109-3119.
[Balconi 2009] Balconi, E.; Pennati, A.; Crobu, D.; Pandini, V.; Cerutti, R.; Zanetti, G.; Aliverti, A. The ferredoxin-NADP+ reductase/ferredoxin electron transfer system of Plasmodium falciparum (2009), FEBS J., 276, 3825-3836.
[Ikeda 2009] Ikeda, T.; Nakamura, M.; Arai, H.; Ishii, M.; Igarashi, Y. Ferredoxin-NADP reductase from the thermophilic hydrogen-oxidizing bacterium, Hydrogenobacter thermophilus TK-6 (2009), FEMS Microbiol. Lett., 297, 124-130.
[Yeom 2009a] Yeom, J.; Jeon, C.O.; Madsen, E.L.; Park, W. Ferredoxin-NADP+ reductase from Pseudomonas putida functions as a ferric reductase (2009), J. Bacteriol., 191, 1472-1479.
[Yeom 2009b] Yeom, J.; Jeon, C.O.; Madsen, E.L.; Park, W. In vitro and in vivo interactions of ferredoxin-NADP+ reductases in Pseudomonas putida (2009), J. Biochem., 145, 481-491.
[Morsy 2008] Morsy, F.; Nakajima, M.; Yoshida, T.; Fujiwara, T.; Sakamoto, T.; Wada, K. Subcellular localization of ferredoxin-NADP+ oxidoreductase in phycobilisome retaining oxygenic photosysnthetic organisms (2008), Photosynth. Res., 95, 73-85.
[Lintala 2009] Lintala, M.; Allahverdiyeva, Y.; Kangasjaervi, S.; Lehtimaeki, N.; Keraenen, M.; Rintamaeki, E.; Aro, E.M.; Mulo, P. Comparative analysis of leaf-type ferredoxin-NADP oxidoreductase isoforms in Arabidopsis thaliana (2009), Plant J., 57, 1103-1115.
[Komori 2010a] Komori, H.; Seo, D.; Sakurai, T.; Higuchi, Y. Crystallization and preliminary X-ray studies of ferredoxin-NADP+ oxidoreductase encoded by Bacillus subtilis yumC (2010), Acta Crystallogr. Sect. F, 66, 301-303.
[Kimata-Ariga 2010] Kimata-Ariga, Y.; Sakakibara, Y.; Ikegami, T.; Hase, T. Electron transfer of site-specifically cross-linked complexes between ferredoxin and ferredoxin-NADP+ reductase (2010), Biochemistry, 49, 10013-10023.
[Peregrina 2010] Peregrina, J.R.; Sanchez-Azqueta, A.; Herguedas, B.; Martinez-Julvez, M.; Medina, M. Role of specific residues in coenzyme binding, charge-transfer complex formation, and catalysis in Anabaena ferredoxin NADP+-reductase (2010), Biochim. Biophys. Acta, 1797, 1638-1646.
[Mulo 2010] Mulo, P. Chloroplast-targeted ferredoxin-NADP+ oxidoreductase (FNR): Structure, function and location (2010), Biochim. Biophys. Acta, 1807, 927-934.
[Moolna 2010] Moolna, A.; Bowsher, C.G. The physiological importance of photosynthetic ferredoxin NADP+ oxidoreductase (FNR) isoforms in wheat (2010), J. Exp. Bot., 61, 2669-2681.
[Dumit 2010] Dumit, V.I.; Essigke, T.; Cortez, N.; Ullmann, G.M. Mechanistic insights into ferredoxin-NADP(H) reductase catalysis involving the conserved glutamate in the active site (2010), J. Mol. Biol., 397, 814-825.
[Liu 2010] Liu, Y.; Ma, W.; Mi, H. Increase of the expression and activity of ferredoxin-NADP+ oxidoreductase in the cells adapted to low CO2 in the cyanobacterium Synechocystis 6803 (2010), Photosynthetica, 48, 417-420.
[Szymanska 2010] Szymanska, R.; Dluzewska, J.; Slesak, I.; Kruk, J. Ferredoxin:NADP+ oxidoreductase bound to cytochrome b6f complex is active in plastoquinone reduction: implications for cyclic electron transport (2010), Physiol. Plant., 141, 289-298.
[Grzyb 2011] Grzyb, J.; Bojko, M.; Waloszek, A.; Strzalka, K. Ferredoxin:NADP+ oxidoreductase as a target of Cd2+ inhibitory action - biochemical studies (2011), Phytochemistry, 72, 14-20.
[Alte 2010] Alte, F.; Stengel, A.; Benz, J.P.; Petersen, E.; Soll, J.; Groll, M.; Boelter, B. Ferredoxin:NADPH oxidoreductase is recruited to thylakoids by binding to a polyproline type II helix in a pH-dependent manner (2010), Proc. Natl. Acad. Sci. USA, 107, 19260-19265.
[Lei 2010] Lei, C.; Rider, S.D.; Wang, C.; Zhang, H.; Tan, X.; Zhu, G. The apicomplexan Cryptosporidium parvum possesses a single mitochondrial-type ferredoxin and ferredoxin:NADP+ reductase system (2010), Protein Sci., 19, 2073-2084.
[Benz 2010] Benz, J.P.; Lintala, M.; Soll, J.; Mulo, P.; Boelter, B. A new concept for ferredoxin-NADP(H) oxidoreductase binding to plant thylakoids (2010), Trends Plant Sci., 15, 608-613.
[Takeda 2010] Takeda, K.; Sato, J.; Goto, K.; Fujita, T.; Watanabe, T.; Abo, M.; Yoshimura, E.; Nakagawa, J.; Abe, A.; Kawasaki, S.; Niimura, Y. Escherichia coli ferredoxin-NADP+ reductase and oxygen-insensitive nitroreductase are capable of functioning as ferric reductase and of driving the Fenton reaction (2010), Biometals, 23, 727-737.
[Sato 2011] Sato, J.; Takeda, K.; Nishiyama, R.; Watanabe, T.; Abo, M.; Yoshimura, E.; Nakagawa, J.; Abe, A.; Kawasaki, S.; Niimura, Y. Synechocystis ferredoxin-NADP+ oxidoreductase is capable of functioning as ferric reductase and of driving the Fenton reaction in the absence or presence of free flavin (2011), Biometals, 24, 311-321.
[Teimoori 2012] Teimoori, A.; Ahmadian, S.; Madadkar-Sobhani, A. Biochemical characterization of two recombinant ferredoxin reductases from Alcanivorax borkumensis SK2 (2012), Biotechnol. Appl. Biochem., 59, 457-464.
[Yeom 2012] Yeom, J.; Park, W. Biochemical characterization of ferredoxin-NADP(+) reductase interaction with flavodoxin in Pseudomonas putida (2012), BMB Rep., 45, 476-481.
[Lee 2011] Lee, Y.H.; Ikegami, T.; Standley, D.M.; Sakurai, K.; Hase, T.; Goto, Y. Binding energetics of ferredoxin-NADP+ reductase with ferredoxin and its relation to function (2011), ChemBioChem, 12, 2062-2070.
[Omairi-Nasser 2011] Omairi-Nasser, A.; de Gracia, A.G.; Ajlani, G. A larger transcript is required for the synthesis of the smaller isoform of ferredoxin:NADP oxidoreductase (2011), Mol. Microbiol., 81, 1178-1189.
[Tondo 2011] Tondo, M.L.; Musumeci, M.A.; Delprato, M.L.; Ceccarelli, E.A.; Orellano, E.G. Structural-functional characterization and physiological significance of ferredoxin-NADP reductase from Xanthomonas axonopodis pv. citri (2011), PLoS ONE, 6, e27124.
[Yacoby 2011] Yacoby, I.; Pochekailov, S.; Toporik, H.; Ghirardi, M.L.; King, P.W.; Zhang, S. Photosynthetic electron partitioning between [FeFe]-hydrogenase and ferredoxin:NADP+-oxidoreductase (FNR) enzymes in vitro (2011), Proc. Natl. Acad. Sci. USA, 108, 9396-9401.
[Bianchi 1995] Bianchi, V.; Haggard-Ljungquist, E.; Pontis, E.; Reichard, P. Interruption of the ferredoxin (flavodoxin) NADP+ oxidoreductase gene of Escherichia coli does not affect anaerobic growth but increases sensitivity to paraquat (1995), J. Bacteriol., 177, 4528-4531.
[Krapp 2002] Krapp, A.R.; Rodriguez, R.E.; Poli, H.O.; Paladini, D.H.; Palatnik, J.F.; Carrillo, N. The flavoenzyme ferredoxin (flavodoxin)-NADP(H) reductase modulates NADP(H) homeostasis during the soxRS response of Escherichia coli (2002), J. Bacteriol., 184, 1474-1480.
[Demmer 2015] Demmer, J.K.; Huang, H.; Wang, S.; Demmer, U.; Thauer, R.K.; Ermler, U. Insights into flavin-based electron bifurcation via the NADH-dependent reduced ferredoxin NADP oxidoreductase structure (2015), J. Biol. Chem., 290, 21985-21995 .
[Seo 2015b] Seo, D.; Naito, H.; Nishimura, E.; Sakurai, T. Replacement of Tyr50 stacked on the si-face of the isoalloxazine ring of the flavin adenine dinucleotide prosthetic group modulates Bacillus subtilis ferredoxin-NADP+ oxidoreductase activity toward NADPH (2015), Photosynth. Res., 125, 321-328 .
[Tewari 2014] Tewari, R.; Satoh, M.; Kado, S.; Mishina, K.; Anma, M.; Enami, K.; Hanaoka, M.; Watanabe, M. Overproduction of stromal ferredoxin NADPH oxidoreductase in H2O2-accumulating Brassica napus leaf protoplasts (2014), Plant Mol. Biol., 86, 627-639 .
[Nguyen 2017] Nguyen, D.M.N.; Schut, G.J.; Zadvornyy, O.A.; Tokmina-Lukaszewska, M.; Poudel, S.; Lipscomb, G.L.; Adams, L.A.; Dinsmore, J.T.; Nixon, W.J.; Boyd, E.S.; Bothner, B.; Peters, J.W.; Adams, M.W.W. Two functionally distinct NADP+-dependent ferredoxin oxidoreductases maintain the primary redox balance of Pyrococcus furiosus (2017), J. Biol. Chem., 292, 14603-14616 .
[Hachiya 2016] Hachiya, T.; Ueda, N.; Kitagawa, M.; Hanke, G.; Suzuki, A.; Hase, T.; Sakakibara, H. Arabidopsis root-type ferredoxin NADP(H) oxidoreductase 2 is involved in detoxification of nitrite in roots (2016), Plant Cell Physiol., 57, 2440-2450 .
[Kozuleva 2016] Kozuleva, M.; Goss, T.; Twachtmann, M.; Rudi, K.; Trapka, J.; Selinski, J.; Ivanov, B.; Garapati, P.; Steinhoff, H.J.; Hase, T.; Scheibe, R.; Klare, J.P.; Hanke, G.T. Ferredoxin NADP(H) oxidoreductase abundance and location influences redox poise and stress tolerance (2016), Plant Physiol., 172, 1480-1493 .
[Boonma 2017] Boonma, S.; Romsang, A.; Duang-Nkern, J.; Atichartpongkul, S.; Trinachartvanit, W.; Vattanaviboon, P.; Mongkolsuk, S. The FinR-regulated essential gene fprA, encoding ferredoxin NADP+ reductase Roles in superoxide-mediated stress protection and virulence of Pseudomonas aeruginosa (2017), PLoS ONE, 12, e0172071 .
[Nemeikaite-Ceniene 2020] Nemeikaite-Ceniene, A.; Sarlauskas, J.; Miseviciene, L.; Maroziene, A.; Jonusiene, V.; Lesanavicius, M.; Cenas, N. Aerobic cytotoxicity of aromatic N-oxides the role of NAD(P)H quinone oxidoreductase (NQO1) (2020), Int. J. Mol. Sci., 21, 8754 .
[Perez-Amigot 2019] Perez-Amigot, D.; Taleb, V.; Boneta, S.; Anoz-Carbonell, E.; Sebastian, M.; Velazquez-Campoy, A.; Polo, V.; Martinez-Julvez, M.; Medina, M. Towards the competent conformation for catalysis in the ferredoxin-NADP+ reductase from the Brucella ovis pathogen (2019), Biochim. Biophys. Acta, 1860, 148058.
[Grabsztunowicz 2021] Grabsztunowicz, M.; Rantala, M.; Ivanauskaite, A.; Blomster, T.; Koskela, M.M.; Vuorinen, K.; Tyystjaervi, E.; Burow, M.; Overmyer, K.; Maehoenen, A.P.; Mulo, P. Root-type ferredoxin-NADP+ oxidoreductase isoforms in Arabidopsis thaliana expression patterns, location and stress responses (2021), Plant Cell Environ., 44, 548-558.